Organism: Arabidopsis thaliana
Assembly: Heterooctamer

Components:
- PAT1H1 (Protein PAT1 homolog 1, UniProt F4J077), 1 copy
- LSM4 (Sm-like protein LSM4, UniProt F4K4E3), 1 copy
- LSM2 (Sm-like protein LSM2, UniProt Q1H595), 1 copy
- LSM1B (Sm-like protein LSM1B, UniProt Q8LFL8), 1 copy
- LSM5 (Sm-like protein LSM5, UniProt Q9FKB0), 1 copy
- LSM3A (Sm-like protein LSM3A, UniProt Q9LMN4), 1 copy
- LSM6A (Sm-like protein LSM6A, UniProt Q9M1Z3), 1 copy
- LSM7 (Sm-like protein LSM7, UniProt Q9SI54), 1 copy

Evidence: biological system reconstruction evidence based on inference from background scientific knowledge used in manual assertion (ECO:0005547)
References: PMID 25603932, PMID 23620288, PMID 23221597

Complex: LSM1-7-PAT1 complex, variant LSM1B-LSM3A-LSM6A-PAT1H1
Complex Portal accession: CPX-1395

A cytoplasmic complex essential for P-body formation and deadenylation-dependent decapping of mRNA thereby regulating mRNA decay and subsequent degradation by the 5-to-3-prime pathway. Loss of LMS1 subunits leads to a range of severe developmental abnormalities.

Properties: Based on data from mammalian and yeast orthologues the LSM1-7 ring forms first and subsequently binds Pat1 and the relevant mRNA. Arabidopsis has 2 loci for LSM1, LSM3 & LSM6 each and 3 for PAT1 resulting in a large range of variants.

Gene Ontology: P-body (GO:0000932); mRNA binding (GO:0003729); deadenylation-dependent decapping of nuclear-transcribed mRNA (GO:0000290); Lsm1-7-Pat1 complex (GO:1990726)